Relations of Homo sapiens MIR548I1 in Comparative Toxicogenomics Database, through Pathway Commons

MIR548I1 is affected by benzo[a]pyrene [PMID 27901495].